Lipase 2 (TGL2, YDR058C, UniProt P54857); also called Triacylglycerol lipase 2 (part 1 of 2)

Organism: Saccharomyces cerevisiae S288C
EC: 3.1.1.3
Location: Cytoplasmic
General function: Involved in hydrolase activity, acting on ester bonds
Specific function: Lipolytic activity towards triacylglycerols and diacylglycerols with short-chain fatty acids

Reactions:
TG(16:0/16:0/16:0) + water => hydron + Fatty Acid + DG(16:0/16:0/0:0)
TG(10:0/10:0/10:0) + water => hydron + Palmitic acid + DG(10:0/10:0/0:0)
TG(10:0/10:0/12:0) + water => hydron + Palmitic acid + DG(10:0/12:0/0:0)
TG(10:0/10:0/14:0) + water => hydron + Palmitic acid + DG(10:0/14:0/0:0)
TG(10:0/12:0/12:0) + water => hydron + Palmitic acid + DG(10:0/12:0/0:0)
DG(16:0/16:0/0:0) + short-chain fatty acid <=> TG(18:0/18:0/18:0)
TG(10:0/10:0/14:1(9Z)) + water => hydron + Palmitic acid + DG(10:0/14:1(9Z)/0:0)
TG(10:0/10:0/10:0) + water => hydron + Fatty Acid + DG(10:0/10:0/0:0)
TG(10:0/10:0/12:0) + water => hydron + Fatty Acid + DG(10:0/12:0/0:0)
TG(10:0/10:0/14:0) + water => hydron + Fatty Acid + DG(10:0/14:0/0:0)
TG(10:0/12:0/12:0) + water => hydron + Fatty Acid + DG(10:0/12:0/0:0)
TG(10:0/10:0/14:1(9Z)) + water => hydron + Fatty Acid + DG(10:0/14:1(9Z)/0:0)
TG(10:0/10:0/16:0) + water => hydron + Fatty Acid + DG(10:0/16:0/0:0)
TG(10:0/12:0/14:0) + water => hydron + Fatty Acid + DG(10:0/14:0/0:0)
TG(12:0/12:0/12:0) + water => hydron + Fatty Acid + DG(12:0/12:0/0:0)
TG(10:0/10:0/16:1(9Z)) + water => hydron + Fatty Acid + DG(10:0/16:1(9Z)/0:0)
TG(10:0/12:0/14:1(9Z)) + water => hydron + Fatty Acid + DG(10:0/14:1(9Z)/0:0)
TG(10:0/10:0/18:0) + water => hydron + Fatty Acid + DG(10:0/18:0/0:0)
TG(10:0/12:0/16:0) + water => hydron + Fatty Acid + DG(10:0/16:0/0:0)
TG(10:0/14:0/14:0) + water => hydron + Fatty Acid + DG(10:0/14:0/0:0)
TG(12:0/12:0/14:0) + water => hydron + Fatty Acid + DG(12:0/14:0/0:0)
TG(10:0/10:0/18:1(9Z)) + water => hydron + Fatty Acid + DG(10:0/18:1(9Z)/0:0)
TG(10:0/12:0/16:1(9Z)) + water => hydron + Fatty Acid + DG(10:0/16:1(9Z)/0:0)
TG(10:0/14:0/14:1(9Z)) + water => hydron + Fatty Acid + DG(10:0/14:1(9Z)/0:0)
TG(12:0/12:0/14:1(9Z)) + water => hydron + Fatty Acid + DG(12:0/14:1(9Z)/0:0)
TG(10:0/10:0/20:0) + water => hydron + Fatty Acid + DG(10:0/20:0/0:0)
TG(10:0/12:0/18:0) + water => hydron + Fatty Acid + DG(10:0/18:0/0:0)
TG(10:0/14:0/16:0) + water => hydron + Fatty Acid + DG(10:0/16:0/0:0)
TG(10:0/15:0/15:0) + water => hydron + Fatty Acid + DG(10:0/15:0/0:0)
TG(12:0/12:0/16:0) + water => hydron + Fatty Acid + DG(12:0/16:0/0:0)
TG(12:0/14:0/14:0) + water => hydron + Fatty Acid + DG(12:0/14:0/0:0)
TG(10:0/10:0/20:1(13Z)) + water => hydron + Fatty Acid + DG(10:0/20:1(13Z)/0:0)
TG(10:0/12:0/18:1(9Z)) + water => hydron + Fatty Acid + DG(10:0/18:1(9Z)/0:0)
TG(10:0/14:0/16:1(9Z)) + water => hydron + Fatty Acid + DG(10:0/16:1(9Z)/0:0)
TG(10:0/14:1(9Z)/16:0) + water => hydron + Fatty Acid + DG(10:0/16:0/0:0)
TG(10:0/15:0/15:1(9Z)) + water => hydron + Fatty Acid + DG(10:0/15:1(9Z)/0:0)
TG(12:0/12:0/16:1(9Z)) + water => hydron + Fatty Acid + DG(12:0/16:1(9Z)/0:0)
TG(12:0/14:0/14:1(9Z)) + water => hydron + Fatty Acid + DG(12:0/14:1(9Z)/0:0)
TG(10:0/14:1(9Z)/16:1(9Z)) + water => hydron + Fatty Acid + DG(10:0/16:1(9Z)/0:0)
TG(10:0/15:1(9Z)/15:1(9Z)) + water => hydron + Fatty Acid + DG(10:0/15:1(9Z)/0:0)
TG(12:0/14:1(9Z)/14:1(9Z)) + water => hydron + Fatty Acid + DG(12:0/14:1(9Z)/0:0)
TG(10:0/10:0/22:0) + water => hydron + Fatty Acid + DG(10:0/22:0/0:0)
TG(10:0/12:0/20:0) + water => hydron + Fatty Acid + DG(10:0/20:0/0:0)
TG(10:0/14:0/18:0) + water => hydron + Fatty Acid + DG(10:0/18:0/0:0)
TG(10:0/16:0/16:0) + water => hydron + Fatty Acid + DG(10:0/16:0/0:0)
TG(12:0/12:0/18:0) + water => hydron + Fatty Acid + DG(12:0/18:0/0:0)
TG(12:0/14:0/16:0) + water => hydron + Fatty Acid + DG(12:0/16:0/0:0)
TG(12:0/15:0/15:0) + water => hydron + Fatty Acid + DG(12:0/15:0/0:0)
Trimyristin + water => hydron + Fatty Acid + DG(14:0/14:0/0:0)
TG(10:0/10:0/22:1(13Z)) + water => hydron + Fatty Acid + DG(16:0/16:0/0:0)
TG(10:0/12:0/20:1(13Z)) + water => hydron + Fatty Acid + DG(10:0/20:1(13Z)/0:0)
TG(10:0/14:0/18:1(9Z)) + water => hydron + Fatty Acid + DG(10:0/18:1(9Z)/0:0)
TG(10:0/14:1(9Z)/18:0) + water => hydron + Fatty Acid + DG(10:0/18:0/0:0)
TG(10:0/16:0/16:1(9Z)) + water => hydron + Fatty Acid + DG(10:0/16:1(9Z)/0:0)
TG(12:0/12:0/18:1(9Z)) + water => hydron + Fatty Acid + DG(12:0/18:1(9Z)/0:0)
TG(12:0/14:0/16:1(9Z)) + water => hydron + Fatty Acid + DG(12:0/16:1(9Z)/0:0)
TG(12:0/14:1(9Z)/16:0) + water => hydron + Fatty Acid + DG(12:0/16:0/0:0)
TG(12:0/15:0/15:1(9Z)) + water => hydron + Fatty Acid + DG(12:0/15:1(9Z)/0:0)
TG(10:0/10:0/22:1(13Z)) + water => hydron + Fatty Acid + DG(10:0/10:0/0:0)
TG(14:0/14:0/14:1(9Z)) + water => hydron + Fatty Acid + DG(14:0/14:1(9Z)/0:0)
TG(10:0/14:1(9Z)/18:1(9Z)) + water => hydron + Fatty Acid + DG(10:0/18:1(9Z)/0:0)
TG(10:0/16:1(9Z)/16:1(9Z)) + water => hydron + Fatty Acid + DG(10:0/16:1(9Z)/0:0)
TG(12:0/14:1(9Z)/16:1(9Z)) + water => hydron + Fatty Acid + DG(12:0/16:1(9Z)/0:0)
TG(12:0/15:1(9Z)/15:1(9Z)) + water => hydron + Fatty Acid + DG(12:0/15:1(9Z)/0:0)
TG(14:0/14:1(9Z)/14:1(9Z)) + water => hydron + Fatty Acid + DG(14:0/14:1(9Z)/0:0)
TG(14:1(9Z)/14:1(9Z)/14:1(9Z)) + water => hydron + Fatty Acid + DG(14:1(9Z)/14:1(9Z)/0:0)
TG(10:0/15:0/18:0) + water => hydron + Fatty Acid + DG(10:0/18:0/0:0)
TG(12:0/15:0/16:0) + water => hydron + Fatty Acid + DG(12:0/16:0/0:0)
TG(14:0/14:0/15:0) + water => hydron + Fatty Acid + DG(14:0/15:0/0:0)
TG(10:0/10:0/23:1(9Z)) + water => hydron + Fatty Acid + DG(10:0/23:1(9Z)/0:0)
TG(10:0/15:0/18:1(9Z)) + water => hydron + Fatty Acid + DG(10:0/18:1(9Z)/0:0)
TG(10:0/15:1(9Z)/18:0) + water => hydron + Fatty Acid + DG(10:0/15:1(9Z)/0:0)
TG(12:0/15:0/16:1(9Z)) + water => hydron + Fatty Acid + DG(12:0/16:1(9Z)/0:0)
TG(12:0/15:1(9Z)/16:0) + water => hydron + Fatty Acid + DG(12:0/15:1(9Z)/0:0)
TG(14:0/14:0/15:1(9Z)) + water => hydron + Fatty Acid + DG(14:0/15:1(9Z)/0:0)
TG(14:0/14:1(9Z)/15:0) + water => hydron + Fatty Acid + DG(14:0/15:0/0:0)
TG(10:0/15:1(9Z)/18:1(9Z)) + water => hydron + Fatty Acid + DG(10:0/15:1(9Z)/0:0)
TG(12:0/15:1(9Z)/16:1(9Z)) + water => hydron + Fatty Acid + DG(12:0/15:1(9Z)/0:0)
TG(14:0/14:1(9Z)/15:1(9Z)) + water => hydron + Fatty Acid + DG(14:0/15:1(9Z)/0:0)
TG(14:1(9Z)/14:1(9Z)/15:0) + water => hydron + Fatty Acid + DG(14:1(9Z)/15:0/0:0)
TG(10:0/10:0/24:0) + water => hydron + Fatty Acid + DG(10:0/24:0/0:0)
TG(10:0/12:0/22:0) + water => hydron + Fatty Acid + DG(10:0/22:0/0:0)
TG(10:0/14:0/20:0) + water => hydron + Fatty Acid + DG(10:0/20:0/0:0)
TG(10:0/16:0/18:0) + water => hydron + Fatty Acid + DG(10:0/18:0/0:0)
TG(12:0/12:0/20:0) + water => hydron + Fatty Acid + DG(12:0/20:0/0:0)
TG(12:0/14:0/18:0) + water => hydron + Fatty Acid + DG(12:0/18:0/0:0)
TG(12:0/16:0/16:0) + water => hydron + Fatty Acid + DG(12:0/16:0/0:0)
TG(14:0/14:0/16:0) + water => hydron + Fatty Acid + DG(14:0/16:0/0:0)
TG(14:0/15:0/15:0) + water => hydron + Fatty Acid + DG(14:0/15:0/0:0)
TG(10:0/10:0/24:1(15Z)) + water => hydron + Fatty Acid + DG(10:0/10:0/0:0)
TG(10:0/12:0/22:1(13Z)) + water => hydron + Fatty Acid + DG(10:0/12:0/0:0)
TG(10:0/14:0/20:1(13Z)) + water => hydron + Fatty Acid + DG(10:0/20:1(13Z)/0:0)
TG(10:0/14:1(9Z)/20:0) + water => hydron + Fatty Acid + DG(10:0/20:0/0:0)
TG(10:0/16:0/18:1(9Z)) + water => hydron + Fatty Acid + DG(10:0/18:1(9Z)/0:0)
TG(10:0/16:1(9Z)/18:0) + water => hydron + Fatty Acid + DG(10:0/18:0/0:0)
TG(12:0/12:0/20:1(13Z)) + water => hydron + Fatty Acid + DG(12:0/20:1(13Z)/0:0)
TG(12:0/14:0/18:1(9Z)) + water => hydron + Fatty Acid + DG(12:0/18:1(9Z)/0:0)
TG(12:0/14:1(9Z)/18:0) + water => hydron + Fatty Acid + DG(12:0/18:0/0:0)
TG(12:0/16:0/16:1(9Z)) + water => hydron + Fatty Acid + DG(12:0/16:1(9Z)/0:0)
TG(14:0/14:0/16:1(9Z)) + water => hydron + Fatty Acid + DG(14:0/16:1(9Z)/0:0)
TG(14:0/14:1(9Z)/16:0) + water => hydron + Fatty Acid + DG(14:0/16:0/0:0)
TG(14:0/15:0/15:1(9Z)) + water => hydron + Fatty Acid + DG(14:0/15:1(9Z)/0:0)
TG(14:1(9Z)/15:0/15:0) + water => hydron + Fatty Acid + DG(14:1(9Z)/15:0/0:0)
TG(10:0/14:1(9Z)/20:1(13Z)) + water => hydron + Fatty Acid + DG(10:0/20:1(13Z)/0:0)
TG(10:0/16:1(9Z)/18:1(9Z)) + water => hydron + Fatty Acid + DG(10:0/18:1(9Z)/0:0)
TG(12:0/14:1(9Z)/18:1(9Z)) + water => hydron + Fatty Acid + DG(12:0/18:1(9Z)/0:0)
TG(12:0/16:1(9Z)/16:1(9Z)) + water => hydron + Fatty Acid + DG(12:0/16:1(9Z)/0:0)
TG(14:0/14:1(9Z)/16:1(9Z)) + water => hydron + Fatty Acid + DG(14:0/16:1(9Z)/0:0)
TG(14:0/15:1(9Z)/15:1(9Z)) + water => hydron + Fatty Acid + DG(14:0/15:1(9Z)/0:0)
TG(14:1(9Z)/14:1(9Z)/16:0) + water => hydron + Fatty Acid + DG(14:1(9Z)/16:0/0:0)
TG(14:1(9Z)/15:0/15:1(9Z)) + water => hydron + Fatty Acid + DG(14:1(9Z)/15:1(9Z)/0:0)
TG(10:0/10:0/25:0) + water => hydron + Fatty Acid + DG(10:0/25:0/0:0)
TG(10:0/15:0/20:0) + water => hydron + Fatty Acid + DG(10:0/20:0/0:0)
TG(12:0/15:0/18:0) + water => hydron + Fatty Acid + DG(12:0/18:0/0:0)
TG(14:0/15:0/16:0) + water => hydron + Fatty Acid + DG(14:0/16:0/0:0)
TG(15:0/15:0/15:0) + water => hydron + Fatty Acid + DG(15:0/15:0/0:0)
TG(10:0/10:0/25:1(15Z)) + water => hydron + Fatty Acid + DG(10:0/10:0/0:0)
TG(10:0/12:0/23:1(9Z)) + water => hydron + Fatty Acid + DG(10:0/23:1(9Z)/0:0)
TG(10:0/15:0/20:1(13Z)) + water => hydron + Fatty Acid + DG(10:0/20:1(13Z)/0:0)
TG(10:0/15:1(9Z)/20:0) + water => hydron + Fatty Acid + DG(10:0/15:1(9Z)/0:0)
TG(12:0/15:0/18:1(9Z)) + water => hydron + Fatty Acid + DG(12:0/18:1(9Z)/0:0)
TG(12:0/15:1(9Z)/18:0) + water => hydron + Fatty Acid + DG(12:0/15:1(9Z)/0:0)
TG(14:0/15:0/16:1(9Z)) + water => hydron + Fatty Acid + DG(14:0/16:1(9Z)/0:0)
TG(14:0/15:1(9Z)/16:0) + water => hydron + Fatty Acid + DG(14:0/15:1(9Z)/0:0)
TG(14:1(9Z)/15:0/16:0) + water => hydron + Fatty Acid + DG(14:1(9Z)/16:0/0:0)
TG(15:0/15:0/15:1(9Z)) + water => hydron + Fatty Acid + DG(15:0/15:1(9Z)/0:0)
TG(10:0/15:1(9Z)/20:1(13Z)) + water => hydron + Fatty Acid + DG(10:0/15:1(9Z)/0:0)
TG(12:0/15:1(9Z)/18:1(9Z)) + water => hydron + Fatty Acid + DG(12:0/15:1(9Z)/0:0)
TG(14:0/15:1(9Z)/16:1(9Z)) + water => hydron + Fatty Acid + DG(14:0/15:1(9Z)/0:0)
TG(14:1(9Z)/15:0/16:1(9Z)) + water => hydron + Fatty Acid + DG(14:1(9Z)/16:1(9Z)/0:0)
TG(14:1(9Z)/15:1(9Z)/16:0) + water => hydron + Fatty Acid + DG(14:1(9Z)/15:1(9Z)/0:0)
TG(15:0/15:1(9Z)/15:1(9Z)) + water => hydron + Fatty Acid + DG(15:0/15:1(9Z)/0:0)
TG(14:1(9Z)/15:1(9Z)/16:1(9Z)) + water => hydron + Fatty Acid + DG(14:1(9Z)/15:1(9Z)/0:0)
TG(15:1(9Z)/15:1(9Z)/15:1(9Z)) + water => hydron + Fatty Acid + DG(15:1(9Z)/15:1(9Z)/0:0)
TG(10:0/10:0/26:0) + water => hydron + Fatty Acid + DG(10:0/26:0/0:0)
TG(10:0/12:0/24:0) + water => hydron + Fatty Acid + DG(10:0/24:0/0:0)
TG(10:0/14:0/22:0) + water => hydron + Fatty Acid + DG(10:0/22:0/0:0)
TG(10:0/16:0/20:0) + water => hydron + Fatty Acid + DG(10:0/20:0/0:0)
TG(10:0/18:0/18:0) + water => hydron + Fatty Acid + DG(10:0/18:0/0:0)
TG(12:0/12:0/22:0) + water => hydron + Fatty Acid + DG(12:0/22:0/0:0)
TG(12:0/14:0/20:0) + water => hydron + Fatty Acid + DG(12:0/20:0/0:0)
TG(12:0/16:0/18:0) + water => hydron + Fatty Acid + DG(12:0/18:0/0:0)
TG(14:0/14:0/18:0) + water => hydron + Fatty Acid + DG(14:0/18:0/0:0)
TG(14:0/16:0/16:0) + water => hydron + Fatty Acid + DG(14:0/16:0/0:0)
TG(15:0/15:0/16:0) + water => hydron + Fatty Acid + DG(15:0/16:0/0:0)
TG(10:0/10:0/26:1(5Z)) + water => hydron + Fatty Acid + DG(10:0/10:0/0:0)
TG(10:0/12:0/24:1(15Z)) + water => hydron + Fatty Acid + DG(10:0/12:0/0:0)
TG(10:0/14:0/22:1(13Z)) + water => hydron + Fatty Acid + DG(10:0/14:0/0:0)
TG(10:0/14:1(9Z)/22:0) + water => hydron + Fatty Acid + DG(10:0/22:0/0:0)
TG(10:0/16:0/20:1(13Z)) + water => hydron + Fatty Acid + DG(10:0/20:1(13Z)/0:0)
TG(10:0/16:1(9Z)/20:0) + water => hydron + Fatty Acid + DG(10:0/20:0/0:0)
TG(10:0/18:0/18:1(9Z)) + water => hydron + Fatty Acid + DG(10:0/18:1(9Z)/0:0)
TG(12:0/12:0/22:1(13Z)) + water => hydron + Fatty Acid + DG(12:0/12:0/0:0)
TG(12:0/14:0/20:1(13Z)) + water => hydron + Fatty Acid + DG(12:0/20:1(13Z)/0:0)
TG(12:0/14:1(9Z)/20:0) + water => hydron + Fatty Acid + DG(12:0/20:0/0:0)
TG(12:0/16:0/18:1(9Z)) + water => hydron + Fatty Acid + DG(12:0/18:1(9Z)/0:0)
TG(12:0/16:1(9Z)/18:0) + water => hydron + Fatty Acid + DG(12:0/18:0/0:0)
TG(14:0/14:0/18:1(9Z)) + water => hydron + Fatty Acid + DG(14:0/18:1(9Z)/0:0)
TG(14:0/14:1(9Z)/18:0) + water => hydron + Fatty Acid + DG(14:0/18:0/0:0)
TG(14:0/16:0/16:1(9Z)) + water => hydron + Fatty Acid + DG(14:0/16:1(9Z)/0:0)
TG(14:1(9Z)/16:0/16:0) + water => hydron + Fatty Acid + DG(14:1(9Z)/16:0/0:0)
TG(15:0/15:0/16:1(9Z)) + water => hydron + Fatty Acid + DG(15:0/16:1(9Z)/0:0)
TG(15:0/15:1(9Z)/16:0) + water => hydron + Fatty Acid + DG(15:0/15:1(9Z)/0:0)
TG(10:0/14:1(9Z)/22:1(13Z)) + water => hydron + Fatty Acid + DG(10:0/14:1(9Z)/0:0)
TG(10:0/16:1(9Z)/20:1(13Z)) + water => hydron + Fatty Acid + DG(10:0/20:1(13Z)/0:0)
TG(10:0/18:1(9Z)/18:1(9Z)) + water => hydron + Fatty Acid + DG(10:0/18:1(9Z)/0:0)
TG(12:0/14:1(9Z)/20:1(13Z)) + water => hydron + Fatty Acid + DG(12:0/20:1(13Z)/0:0)
TG(12:0/16:1(9Z)/18:1(9Z)) + water => hydron + Fatty Acid + DG(12:0/18:1(9Z)/0:0)
TG(14:0/14:1(9Z)/18:1(9Z)) + water => hydron + Fatty Acid + DG(14:0/18:1(9Z)/0:0)
TG(14:0/16:1(9Z)/16:1(9Z)) + water => hydron + Fatty Acid + DG(14:0/16:1(9Z)/0:0)
TG(14:1(9Z)/14:1(9Z)/18:0) + water => hydron + Fatty Acid + DG(14:1(9Z)/18:0/0:0)
TG(14:1(9Z)/16:0/16:1(9Z)) + water => hydron + Fatty Acid + DG(14:1(9Z)/16:1(9Z)/0:0)
TG(15:0/15:1(9Z)/16:1(9Z)) + water => hydron + Fatty Acid + DG(15:0/15:1(9Z)/0:0)
TG(15:1(9Z)/15:1(9Z)/16:0) + water => hydron + Fatty Acid + DG(15:1(9Z)/15:1(9Z)/0:0)
TG(10:0/10:0/27:0) + water => hydron + Fatty Acid + DG(10:0/10:0/0:0)
TG(10:0/12:0/25:0) + water => hydron + Fatty Acid + DG(10:0/25:0/0:0)
TG(10:0/15:0/22:0) + water => hydron + Fatty Acid + DG(10:0/22:0/0:0)
TG(12:0/15:0/20:0) + water => hydron + Fatty Acid + DG(12:0/20:0/0:0)
TG(14:0/15:0/18:0) + water => hydron + Fatty Acid + DG(14:0/18:0/0:0)
TG(15:0/16:0/16:0) + water => hydron + Fatty Acid + DG(15:0/16:0/0:0)
TG(10:0/10:0/28:0) + water => hydron + Fatty Acid + DG(10:0/28:0/0:0)
TG(10:0/12:0/26:0) + water => hydron + Fatty Acid + DG(10:0/26:0/0:0)
TG(10:0/14:0/24:0) + water => hydron + Fatty Acid + DG(10:0/24:0/0:0)
TG(10:0/16:0/22:0) + water => hydron + Fatty Acid + DG(10:0/22:0/0:0)
TG(10:0/18:0/20:0) + water => hydron + Fatty Acid + DG(10:0/20:0/0:0)
TG(12:0/12:0/24:0) + water => hydron + Fatty Acid + DG(12:0/24:0/0:0)
TG(12:0/14:0/22:0) + water => hydron + Fatty Acid + DG(12:0/22:0/0:0)
TG(12:0/16:0/20:0) + water => hydron + Fatty Acid + DG(12:0/20:0/0:0)
TG(12:0/18:0/18:0) + water => hydron + Fatty Acid + DG(12:0/18:0/0:0)
TG(14:0/14:0/20:0) + water => hydron + Fatty Acid + DG(14:0/20:0/0:0)
TG(14:0/16:0/18:0) + water => hydron + Fatty Acid + DG(14:0/18:0/0:0)
TG(15:0/15:0/18:0) + water => hydron + Fatty Acid + DG(15:0/18:0/0:0)
TG(10:0/10:0/29:0) + water => hydron + Fatty Acid + DG(10:0/10:0/0:0)
TG(10:0/12:0/27:0) + water => hydron + Fatty Acid + DG(10:0/12:0/0:0)
TG(10:0/14:0/25:0) + water => hydron + Fatty Acid + DG(10:0/25:0/0:0)
TG(10:0/15:0/24:0) + water => hydron + Fatty Acid + DG(10:0/24:0/0:0)
TG(12:0/12:0/25:0) + water => hydron + Fatty Acid + DG(12:0/12:0/0:0)
TG(12:0/15:0/22:0) + water => hydron + Fatty Acid + DG(12:0/22:0/0:0)
TG(14:0/15:0/20:0) + water => hydron + Fatty Acid + DG(14:0/20:0/0:0)
TG(15:0/16:0/18:0) + water => hydron + Fatty Acid + DG(15:0/18:0/0:0)
TG(10:0/10:0/30:0) + water => hydron + Fatty Acid + DG(10:0/30:0/0:0)
TG(10:0/12:0/28:0) + water => hydron + Fatty Acid + DG(10:0/28:0/0:0)
TG(10:0/14:0/26:0) + water => hydron + Fatty Acid + DG(10:0/26:0/0:0)
TG(10:0/15:0/25:0) + water => hydron + Fatty Acid + DG(10:0/25:0/0:0)
TG(10:0/16:0/24:0) + water => hydron + Fatty Acid + DG(10:0/24:0/0:0)
TG(10:0/18:0/22:0) + water => hydron + Fatty Acid + DG(10:0/22:0/0:0)
TG(10:0/20:0/20:0) + water => hydron + Fatty Acid + DG(10:0/20:0/0:0)
TG(12:0/12:0/26:0) + water => hydron + Fatty Acid + DG(12:0/26:0/0:0)
TG(12:0/14:0/24:0) + water => hydron + Fatty Acid + DG(12:0/24:0/0:0)
TG(12:0/16:0/22:0) + water => hydron + Fatty Acid + DG(12:0/22:0/0:0)
TG(12:0/18:0/20:0) + water => hydron + Fatty Acid + DG(12:0/20:0/0:0)
TG(14:0/14:0/22:0) + water => hydron + Fatty Acid + DG(14:0/22:0/0:0)
TG(14:0/16:0/20:0) + water => hydron + Fatty Acid + DG(14:0/20:0/0:0)
TG(14:0/18:0/18:0) + water => hydron + Fatty Acid + DG(14:0/18:0/0:0)
TG(15:0/15:0/20:0) + water => hydron + Fatty Acid + DG(15:0/20:0/0:0)